Gentamicins (part 4 of 5)
Rattus norvegicus, Comparative Toxicogenomics Database, MeSH D005839

- [Ampicillin co-treated with Neomycin co-treated with Gentamicins co-treated with Metronidazole co-treated with Vancomycin] results in increased expression of S100A11 protein (PMID 30545405)
- [Ampicillin co-treated with Neomycin co-treated with Gentamicins co-treated with Metronidazole co-treated with Vancomycin] results in decreased expression of SCARB2 protein (PMID 30545405)
- [Ampicillin co-treated with Neomycin co-treated with Gentamicins co-treated with Metronidazole co-treated with Vancomycin] results in increased expression of SERPINB6 protein (PMID 30545405)
- [Diatrizoate Meglumine co-treated with Gentamicins] results in increased expression of SERPINE1 protein (PMID 23335628)
- [Ampicillin co-treated with Neomycin co-treated with Gentamicins co-treated with Metronidazole co-treated with Vancomycin] results in increased expression of SHMT2 protein (PMID 30545405)
- JBP 485 inhibits the reaction [Gentamicins results in decreased expression of SLC22A6 mRNA] (PMID 23707770)
- JBP 485 inhibits the reaction [Gentamicins results in decreased expression of SLC22A6 protein] (PMID 23707770)
- JBP 485 inhibits the reaction [Gentamicins results in decreased expression of SLC22A8 mRNA] (PMID 23707770)
- JBP 485 inhibits the reaction [Gentamicins results in decreased expression of SLC22A8 protein] (PMID 23707770)
- [Ampicillin co-treated with Neomycin co-treated with Gentamicins co-treated with Metronidazole co-treated with Vancomycin] results in increased expression of SLC3A1 protein (PMID 30545405)
- [Gentamicins results in decreased expression of SLC5A1 mRNA] which affects the transport of Glucose (PMID 18656965)
- [Gentamicins results in decreased expression of SLC5A2 mRNA] which affects the transport of Glucose (PMID 18656965)
- [Ampicillin co-treated with Neomycin co-treated with Gentamicins co-treated with Metronidazole co-treated with Vancomycin] results in increased expression of SMPD2 protein (PMID 30545405)
- Plant Preparations inhibits the reaction [Gentamicins results in decreased activity of SOD2 protein] (PMID 11033412)
- Sodium Fluoride inhibits the reaction [Gentamicins results in increased expression of SPP1 mRNA] (PMID 26779593)
- Sodium Fluoride inhibits the reaction [Gentamicins results in increased expression of SPP1 protein] (PMID 26779593)
- SST protein results in decreased susceptibility to Gentamicins (PMID 19294753)
- [Ampicillin co-treated with Neomycin co-treated with Gentamicins co-treated with Metronidazole co-treated with Vancomycin] results in increased expression of TARS1 protein (PMID 30545405)
- Gentamicins inhibits the reaction [lipoxin A4 results in increased expression of TGFB1 protein] (PMID 36057361)
- [Ampicillin co-treated with Neomycin co-treated with Gentamicins co-treated with Metronidazole co-treated with Vancomycin] results in increased expression of TM9SF2 protein (PMID 30545405)
- [Ampicillin co-treated with Neomycin co-treated with Gentamicins co-treated with Metronidazole co-treated with Vancomycin] results in increased expression of TMED10 protein (PMID 30545405)
- [candesartan co-treated with epigallocatechin gallate] inhibits the reaction [Gentamicins results in increased expression of TNF protein] (PMID 30368989)
- candesartan inhibits the reaction [Gentamicins results in increased expression of TNF protein] (PMID 30368989)
- Celecoxib inhibits the reaction [Gentamicins results in increased expression of TNF protein] (PMID 31628940)
- epigallocatechin gallate inhibits the reaction [Gentamicins results in increased expression of TNF protein] (PMID 30368989)
- Gentamicins inhibits the reaction [lipoxin A4 results in increased expression of TNF protein] (PMID 36057361)
- Celecoxib inhibits the reaction [Gentamicins results in increased expression of TP53 protein] (PMID 31628940)
- [Ampicillin co-treated with Neomycin co-treated with Gentamicins co-treated with Metronidazole co-treated with Vancomycin] results in increased expression of TUBAL3 protein (PMID 30545405)
- [Ampicillin co-treated with Neomycin co-treated with Gentamicins co-treated with Metronidazole co-treated with Vancomycin] results in increased expression of TWF1 protein (PMID 30545405)
- [Ampicillin co-treated with Neomycin co-treated with Gentamicins co-treated with Metronidazole co-treated with Vancomycin] results in increased expression of TXNDC5 protein (PMID 30545405)
- [Ampicillin co-treated with Neomycin co-treated with Gentamicins co-treated with Metronidazole co-treated with Vancomycin] results in increased expression of UQCRC1 protein (PMID 30545405)
- [Ampicillin co-treated with Neomycin co-treated with Gentamicins co-treated with Metronidazole co-treated with Vancomycin] results in increased expression of UQCRFS1 protein (PMID 30545405)
- [Ampicillin co-treated with Neomycin co-treated with Gentamicins co-treated with Metronidazole co-treated with Vancomycin] results in increased expression of UQCRH protein (PMID 30545405)
- Cholecalciferol inhibits the reaction [Gentamicins results in decreased expression of VDR protein] (PMID 30458643)
- [Gentamicins co-treated with cobaltous chloride] results in increased expression of VEGFA mRNA (PMID 23145036)
- Curcumin inhibits the reaction [Gentamicins results in increased expression of VIM mRNA] (PMID 38056816)
- Sodium Fluoride inhibits the reaction [Gentamicins results in increased expression of VIM protein] (PMID 26779593)

Effects on cell and tissue processes:
- Ceramides promotes the reaction [Gentamicins results in increased apoptotic process], in Organ of Corti, Hair Cells, Auditory, Cells, Cultured (PMID 20709153)
- cobaltous chloride inhibits the reaction [Gentamicins results in increased apoptotic process], in Kidney (PMID 23145036)
- Estradiol inhibits the reaction [Gentamicins results in increased apoptotic process], in Organ of Corti, Hair Cells, Auditory, Cells, Cultured (PMID 20074632)
- Gentamicins results in increased apoptotic process, in Kidney Tubules, Cell Line (PMID 17132701)
- Gentamicins results in increased apoptotic process, in Kidney (PMID 18227104, 23145036)
- Gentamicins results in increased apoptotic process, in Kidney Tubules, Proximal (PMID 18227104)
- Gentamicins results in increased apoptotic process, in Organ of Corti, Hair Cells, Auditory, Cells, Cultured (PMID 20074632, 20709153)
- icatibant inhibits the reaction [KLK1 inhibits the reaction [Gentamicins results in increased apoptotic process]], in Kidney (PMID 18227104)
- KLK1 inhibits the reaction [Gentamicins results in increased apoptotic process], in Kidney (PMID 18227104)
- tetramethylpyrazine inhibits the reaction [Gentamicins results in increased apoptotic process], in Kidney Tubules, Cell Line (PMID 17132701)
- Gentamicins results in decreased catalase activity, in Kidney, Heart (PMID 38056816)
- 2-(4-morpholinyl)-8-phenyl-4H-1-benzopyran-4-one promotes the reaction [Gentamicins results in increased cell death], in Cochlea, Hair Cells, Auditory, Cells, Cultured (PMID 17053865)
- 2-hydroxyoleic acid inhibits the reaction [Gentamicins results in increased cell death], in Cochlea, Hair Cells, Auditory (PMID 24798086)
- calphostin C promotes the reaction [Gentamicins results in increased cell death], in Cochlea, Hair Cells, Auditory, Cells, Cultured (PMID 17053865)
- Gentamicins results in increased cell death, in Cochlea, Hair Cells, Auditory (PMID 24798086, 8921280)
- Gentamicins results in increased cell death, in Cochlea, Hair Cells, Auditory, Cells, Cultured (PMID 17053865)
- G(M1) Ganglioside inhibits the reaction [Gentamicins results in increased cell death], in Organ of Corti, Hair Cells, Auditory, Cells, Cultured (PMID 20709153)
- G(M3) Ganglioside inhibits the reaction [Gentamicins results in increased cell death], in Organ of Corti, Hair Cells, Auditory, Cells, Cultured (PMID 20709153)
- GW 4869 inhibits the reaction [Gentamicins results in increased cell death], in Cochlea, Hair Cells, Auditory (PMID 24798086)
- pyrazolanthrone inhibits the reaction [Gentamicins results in increased cell death], in Organ of Corti, Hair Cells, Auditory, Cells, Cultured (PMID 20074632)
- SH-6 compound promotes the reaction [Gentamicins results in increased cell death], in Cochlea, Hair Cells, Auditory, Cells, Cultured (PMID 17053865)
- sphingosine 1-phosphate inhibits the reaction [Gentamicins results in increased cell death], in Organ of Corti, Hair Cells, Auditory, Cells, Cultured (PMID 20709153)
- Tetradecanoylphorbol Acetate inhibits the reaction [Gentamicins results in increased cell death], in Cochlea, Hair Cells, Auditory, Cells, Cultured (PMID 17053865)
- cobaltous chloride inhibits the reaction [Gentamicins results in increased cell migration], in Kidney, Macrophages (PMID 23145036)
- Gentamicins results in increased cell migration, in Kidney, Macrophages (PMID 23145036)
- Gentamicins affects cellular metabolic process, in Kidney Tubules, Proximal, Epithelial Cells (PMID 33387578)
- [Gentamicins affects cellular metabolic process] which results in increased secretion of 3,6-anhydrogalactose, in Kidney Tubules, Proximal, Epithelial Cells (PMID 33387578)
- [Gentamicins affects cellular metabolic process] which results in increased secretion of Glycine, in Kidney Tubules, Proximal, Epithelial Cells (PMID 33387578)
- [Gentamicins affects cellular metabolic process] which results in increased secretion of Palmitic Acid, in Kidney Tubules, Proximal, Epithelial Cells (PMID 33387578)
- [Gentamicins affects cellular metabolic process] which results in increased secretion of Pantothenic Acid, in Kidney Tubules, Proximal, Epithelial Cells (PMID 33387578)
- [Gentamicins affects cellular metabolic process] which results in increased secretion of Putrescine, in Kidney Tubules, Proximal, Epithelial Cells (PMID 33387578)
- Cholecalciferol inhibits the reaction [[Gentamicins results in increased cellular response to DNA damage stimulus] which results in increased abundance of 8-Hydroxy-2'-Deoxyguanosine], in Kidney Tubules (PMID 30458643)
- Cholecalciferol inhibits the reaction [[Gentamicins results in increased cellular response to DNA damage stimulus] which results in increased abundance of 8-Hydroxy-2'-Deoxyguanosine], in Kidney Glomerulus (PMID 30458643)
- Gentamicins results in increased cellular response to DNA damage stimulus, in Kidney Tubules (PMID 30458643)
- Gentamicins results in increased cellular response to DNA damage stimulus, in Kidney Glomerulus (PMID 30458643)
- [Gentamicins results in increased cellular response to DNA damage stimulus] which results in increased abundance of 8-Hydroxy-2'-Deoxyguanosine, in Kidney Tubules (PMID 30458643)
- [Gentamicins results in increased cellular response to DNA damage stimulus] which results in increased abundance of 8-Hydroxy-2'-Deoxyguanosine, in Kidney Glomerulus (PMID 30458643)
- acetovanillone inhibits the reaction [[Gentamicins affects creatine metabolic process] which results in increased abundance of Creatine], in Serum (PMID 28116922)
- Gentamicins affects creatine metabolic process, in Serum (PMID 28116922)
- [Gentamicins affects creatine metabolic process] which results in increased abundance of Creatine, in Serum (PMID 28116922)
- Celecoxib inhibits the reaction [Gentamicins affects creatinine metabolic process], in Urine (PMID 31628940)
- Celecoxib inhibits the reaction [Gentamicins affects creatinine metabolic process], in Serum (PMID 31628940)
- Gentamicins affects creatinine metabolic process, in Serum (PMID 26779593, 31628940)
- Gentamicins affects creatinine metabolic process, in Urine (PMID 31628940)
- [Gentamicins affects creatinine metabolic process] which results in increased abundance of Creatinine, in Serum (PMID 29460972)
- Gentamicins results in decreased creatinine metabolic process, in Plasma (PMID 30682439)
- [Gentamicins results in decreased creatinine metabolic process] which results in increased abundance of Creatinine, in Plasma (PMID 30682439)
- Sodium Fluoride inhibits the reaction [Gentamicins affects creatinine metabolic process], in Serum (PMID 26779593)
- Aspirin promotes the reaction [Gentamicins results in decreased glomerular filtration], in Kidney Cortex (PMID 4049389)
- Calcium inhibits the reaction [Gentamicins results in decreased glomerular filtration], in Kidney (PMID 1322021)
- Gentamicins results in decreased glomerular filtration, in Kidney Cortex (PMID 4049389)
- Gentamicins results in decreased glomerular filtration, in Kidney (PMID 1322021, 19548288, 6276536)
- Oleanolic Acid inhibits the reaction [Gentamicins results in decreased glomerular filtration], in Kidney (PMID 19548288)
- Thyroxine inhibits the reaction [Gentamicins results in decreased glomerular filtration], in Kidney (PMID 1322021)
- Celecoxib inhibits the reaction [Gentamicins results in decreased glutathione biosynthetic process], in Kidney (PMID 31628940)
- Celecoxib inhibits the reaction [[Gentamicins results in decreased glutathione biosynthetic process] which results in decreased abundance of Glutathione], in Kidney (PMID 31628940)
- Gentamicins results in decreased glutathione biosynthetic process, in Kidney (PMID 17216604, 31628940)
- [Gentamicins results in decreased glutathione biosynthetic process] which results in decreased abundance of Glutathione, in Kidney (PMID 31628940)
- POMC protein inhibits the reaction [Gentamicins results in decreased glutathione biosynthetic process], in Kidney (PMID 17216604)
- Gentamicins affects glutathione metabolic process, in Kidney (PMID 28116922)
- [Gentamicins affects glutathione metabolic process] which results in decreased abundance of Glutathione, in Kidney (PMID 28116922)
- Cholecalciferol inhibits the reaction [Gentamicins results in decreased glutathione peroxidase activity], in Kidney (PMID 30458643)
- Gentamicins results in decreased glutathione peroxidase activity, in Kidney (PMID 30458643)
- [candesartan co-treated with epigallocatechin gallate] inhibits the reaction [Gentamicins results in decreased glutathione transferase activity], in Kidney (PMID 30368989)
- candesartan inhibits the reaction [Gentamicins results in decreased glutathione transferase activity], in Kidney (PMID 30368989)
- epigallocatechin gallate inhibits the reaction [Gentamicins results in decreased glutathione transferase activity], in Kidney (PMID 30368989)
- Gentamicins results in decreased glutathione transferase activity, in Kidney (PMID 30368989)
- [Ampicillin co-treated with Neomycin co-treated with Gentamicins co-treated with Metronidazole co-treated with Vancomycin] affects host-mediated regulation of intestinal microbiota composition, in Intestines (PMID 30545405)
- [[Ampicillin co-treated with Neomycin co-treated with Gentamicins co-treated with Metronidazole co-treated with Vancomycin] affects host-mediated regulation of intestinal microbiota composition] which results in increased positive regulation of intestinal absorption, in Intestines (PMID 30545405)
- [candesartan co-treated with epigallocatechin gallate] inhibits the reaction [Gentamicins results in increased inflammatory response], in Kidney (PMID 30368989)
- candesartan inhibits the reaction [Gentamicins results in increased inflammatory response], in Kidney (PMID 30368989)
- epigallocatechin gallate inhibits the reaction [Gentamicins results in increased inflammatory response], in Kidney (PMID 30368989)
- Gentamicins results in increased inflammatory response, in Kidney (PMID 30368989)
- acetovanillone inhibits the reaction [Gentamicins results in increased lactate dehydrogenase activity], in Serum (PMID 28116922)
- Celecoxib inhibits the reaction [Gentamicins results in increased lactate dehydrogenase activity], in Serum (PMID 31628940)
- Gentamicins results in increased lactate dehydrogenase activity, in Serum (PMID 28116922, 31628940)
- Gentamicins results in increased leukocyte migration involved in inflammatory response, in Kidney (PMID 26779593)
- acetovanillone inhibits the reaction [[Gentamicins affects lipid catabolic process] which results in increased abundance of Malondialdehyde], in Kidney (PMID 28116922)
- [candesartan co-treated with epigallocatechin gallate] inhibits the reaction [[Gentamicins results in increased lipid catabolic process] which results in increased abundance of Malondialdehyde], in Kidney (PMID 30368989)
- candesartan inhibits the reaction [[Gentamicins results in increased lipid catabolic process] which results in increased abundance of Malondialdehyde], in Kidney (PMID 30368989)
- Cholecalciferol inhibits the reaction [[Gentamicins affects lipid catabolic process] which results in increased abundance of Malondialdehyde], in Kidney Tubules (PMID 30458643)
- Cholecalciferol inhibits the reaction [[Gentamicins affects lipid catabolic process] which results in increased abundance of Malondialdehyde], in Kidney Glomerulus (PMID 30458643)
- epigallocatechin gallate inhibits the reaction [[Gentamicins results in increased lipid catabolic process] which results in increased abundance of Malondialdehyde], in Kidney (PMID 30368989)
- Gentamicins affects lipid catabolic process, in Kidney Tubules (PMID 30458643)
- Gentamicins affects lipid catabolic process, in Kidney Glomerulus (PMID 30458643)
- Gentamicins affects lipid catabolic process, in Kidney (PMID 28116922)
- [Gentamicins affects lipid catabolic process] which results in increased abundance of Malondialdehyde, in Kidney Tubules (PMID 30458643)
- [Gentamicins affects lipid catabolic process] which results in increased abundance of Malondialdehyde, in Kidney Glomerulus (PMID 30458643)
- [Gentamicins affects lipid catabolic process] which results in increased abundance of Malondialdehyde, in Kidney (PMID 28116922)
- Gentamicins results in increased lipid catabolic process, in Kidney (PMID 17216604, 30368989, 31628940)
- [Gentamicins results in increased lipid catabolic process] which results in increased abundance of Malondialdehyde, in Kidney (PMID 30368989, 31628940)
- POMC protein inhibits the reaction [Gentamicins results in increased lipid catabolic process], in Kidney (PMID 17216604)
- Gentamicins results in increased lipid oxidation, in Testis (PMID 30721722)
- [Gentamicins results in increased lipid oxidation] which results in increased abundance of Malondialdehyde, in Testis (PMID 30721722)
- Acetylcysteine inhibits the reaction [Gentamicins results in increased membrane lipid catabolic process], in Kidney (PMID 11470263)
- Gentamicins results in increased membrane lipid catabolic process, in Kidney Cortex (PMID 10759677, 3111476)
- Gentamicins results in increased membrane lipid catabolic process, in Kidney (PMID 11470263)
- Glyburide affects the reaction [Gentamicins affects membrane lipid catabolic process], in Kidney (PMID 20435566)
- Melatonin inhibits the reaction [Gentamicins results in increased membrane lipid catabolic process], in Kidney Cortex (PMID 10759677)
- Pioglitazone affects the reaction [Gentamicins affects membrane lipid catabolic process], in Kidney (PMID 20435566)
- Vitamin E inhibits the reaction [Gentamicins results in increased membrane lipid catabolic process], in Kidney Cortex (PMID 3111476)
- Cholecalciferol inhibits the reaction [Gentamicins results in increased mitochondrion organization], in Kidney Tubules, Proximal, Mitochondria (PMID 30458643)
- Cholecalciferol inhibits the reaction [Gentamicins results in increased mitochondrion organization], in Kidney Tubules, Distal, Mitochondria (PMID 30458643)
- Gentamicins results in decreased mitochondrion organization, in Kidney Tubules, Proximal, Mitochondria (PMID 30458643)
- Gentamicins results in decreased mitochondrion organization, in Kidney Tubules, Distal, Mitochondria (PMID 30458643)
- Curcumin inhibits the reaction [Gentamicins results in decreased monoatomic ion homeostasis], in Blood, Serum (PMID 38056816)
- Gentamicins results in decreased monoatomic ion homeostasis, in Blood, Serum (PMID 38056816)
- [candesartan co-treated with epigallocatechin gallate] inhibits the reaction [Gentamicins results in increased necrotic cell death], in Kidney (PMID 30368989)
- candesartan inhibits the reaction [Gentamicins results in increased necrotic cell death], in Kidney (PMID 30368989)
- Cholecalciferol inhibits the reaction [Gentamicins results in increased necrotic cell death], in Kidney Tubules (PMID 30458643)
- epigallocatechin gallate inhibits the reaction [Gentamicins results in increased necrotic cell death], in Kidney (PMID 30368989)
- Gentamicins results in increased necrotic cell death, in Kidney (PMID 30368989)
- Gentamicins results in increased necrotic cell death, in Kidney Tubules (PMID 30458643)
- Gentamicins results in increased negative regulation of flagellated sperm motility, in Epididymis (PMID 30721722)
- Gentamicins results in increased negative regulation of glomerular filtration, in Kidney Glomerulus (PMID 20063365)
- [Gentamicins results in increased negative regulation of glomerular filtration] which results in increased abundance of Creatinine, in Blood (PMID 20063365)
- [Gentamicins results in increased negative regulation of glomerular filtration] which results in increased abundance of Urea, in Blood (PMID 20063365)
- Trimetazidine inhibits the reaction [Gentamicins results in increased negative regulation of glomerular filtration], in Kidney Glomerulus (PMID 20063365)
- Trimetazidine inhibits the reaction [[Gentamicins results in increased negative regulation of glomerular filtration] which results in increased abundance of Creatinine], in Blood (PMID 20063365)
- Trimetazidine inhibits the reaction [[Gentamicins results in increased negative regulation of glomerular filtration] which results in increased abundance of Urea], in Blood (PMID 20063365)
- Curcumin inhibits the reaction [Gentamicins results in increased negative regulation of glutathione biosynthetic process], in Kidney, Heart (PMID 38056816)
- Gentamicins results in increased negative regulation of glutathione biosynthetic process, in Kidney, Heart (PMID 38056816)
- Gentamicins results in increased negative regulation of glutathione biosynthetic process, in Cervix Uteri (PMID 38166460)
- Gentamicins results in increased negative regulation of organ growth, in Testis (PMID 30721722)
- Gentamicins results in increased negative regulation of organ growth, in Epididymis (PMID 30721722)
- Gentamicins results in increased negative regulation of organ growth, in Seminal Vesicles (PMID 30721722)
- Gentamicins results in increased negative regulation of testosterone secretion, in Serum (PMID 30721722)
- Curcumin inhibits the reaction [Gentamicins results in increased negative regulation of urea catabolic process], in Blood, Serum (PMID 38056816)
- Gentamicins results in increased negative regulation of urea catabolic process, in Blood, Serum (PMID 38056816)
- Gentamicins results in increased nitrate metabolic process, in Cervix Uteri (PMID 38166460)
- Celecoxib inhibits the reaction [Gentamicins results in increased nitric oxide biosynthetic process], in Kidney (PMID 31628940)
- Gentamicins results in increased nitric oxide biosynthetic process, in Kidney (PMID 31628940)
- enkephalin-Leu, Ala(2)-Arg(6)- inhibits the reaction [Gentamicins affects positive regulation of cell death], in Kidney Tubules (PMID 23651617)
- Gentamicins affects positive regulation of cell death, in Kidney Tubules (PMID 23651617)
- Lithium Chloride inhibits the reaction [Gentamicins affects positive regulation of cell death], in Kidney Tubules (PMID 23651617)
- Gentamicins results in increased positive regulation of exosomal secretion, in Urine (PMID 25339697)
- [Ampicillin co-treated with Neomycin co-treated with Gentamicins co-treated with Metronidazole co-treated with Vancomycin] results in increased positive regulation of intestinal absorption, in Intestines (PMID 30545405)
- [[Ampicillin co-treated with Neomycin co-treated with Gentamicins co-treated with Metronidazole co-treated with Vancomycin] results in increased positive regulation of intestinal absorption] which results in increased uptake of ametryne, in Intestines (PMID 30545405)
- [[Ampicillin co-treated with Neomycin co-treated with Gentamicins co-treated with Metronidazole co-treated with Vancomycin] results in increased positive regulation of intestinal absorption] which results in increased uptake of Atrazine, in Intestines (PMID 30545405)
- [[Ampicillin co-treated with Neomycin co-treated with Gentamicins co-treated with Metronidazole co-treated with Vancomycin] results in increased positive regulation of intestinal absorption] which results in increased uptake of metribuzin, in Intestines (PMID 30545405)
- [[Ampicillin co-treated with Neomycin co-treated with Gentamicins co-treated with Metronidazole co-treated with Vancomycin] results in increased positive regulation of intestinal absorption] which results in increased uptake of Simazine, in Intestines (PMID 30545405)
- [[Ampicillin co-treated with Neomycin co-treated with Gentamicins co-treated with Metronidazole co-treated with Vancomycin] results in increased positive regulation of intestinal absorption] which results in increased uptake of terbutylazine, in Intestines (PMID 30545405)
- Gentamicins results in increased positive regulation of lipid catabolic process, in Kidney, Heart (PMID 38056816)
- Gentamicins results in increased positive regulation of lipid catabolic process, in Cervix Uteri (PMID 38166460)
- Gentamicins results in increased positive regulation of superoxide dismutase activity, in Testis (PMID 30721722)
- Gentamicins results in decreased positive regulation of urine volume, in Urine (PMID 20063365)
- Trimetazidine inhibits the reaction [Gentamicins results in decreased positive regulation of urine volume], in Urine (PMID 20063365)
- Gentamicins affects regulation of glomerular filtration, in Kidney (PMID 26779593)
- acetovanillone inhibits the reaction [[Gentamicins affects regulation of nitric oxide metabolic process] which results in increased abundance of Nitric Oxide], in Kidney (PMID 28116922)
- Gentamicins affects regulation of nitric oxide metabolic process, in Kidney (PMID 28116922)
- [Gentamicins affects regulation of nitric oxide metabolic process] which results in increased abundance of Nitric Oxide, in Kidney (PMID 28116922)
- acetovanillone inhibits the reaction [Gentamicins affects regulation of urine volume], in Urine (PMID 28116922)
- Gentamicins affects regulation of urine volume, in Urine (PMID 28116922)
- [[Gentamicins affects xenobiotic export from cell] which affects renal tubular secretion] which affects the secretion of Furosemide, in Kidney, Urine (PMID 29460972)
- [[Gentamicins affects xenobiotic export from cell] which affects renal tubular secretion] which affects the secretion of Inulin, in Kidney, Urine (PMID 29460972)
- [[Gentamicins affects xenobiotic export from cell] which affects renal tubular secretion] which affects the secretion of Metformin, in Kidney, Urine (PMID 29460972)
- [[Gentamicins affects xenobiotic export from cell] which affects renal tubular secretion] which affects the secretion of p-Aminohippuric Acid, in Kidney, Urine (PMID 29460972)
- [Trimetazidine results in decreased response to antibiotic] which results in decreased susceptibility to Gentamicins, in Kidney (PMID 20063365)
- Gentamicins results in increased response to oxidative stress, in Kidney Tubules, Cell Line (PMID 17132701)
- tetramethylpyrazine inhibits the reaction [Gentamicins results in increased response to oxidative stress], in Kidney Tubules, Cell Line (PMID 17132701)
- acetovanillone inhibits the reaction [Gentamicins results in decreased superoxide dismutase activity], in Kidney (PMID 28116922)
- [candesartan co-treated with epigallocatechin gallate] inhibits the reaction [Gentamicins results in decreased superoxide dismutase activity], in Kidney (PMID 30368989)
- candesartan inhibits the reaction [Gentamicins results in decreased superoxide dismutase activity], in Kidney (PMID 30368989)
- Celecoxib inhibits the reaction [Gentamicins results in decreased superoxide dismutase activity], in Kidney (PMID 31628940)
- epigallocatechin gallate inhibits the reaction [Gentamicins results in decreased superoxide dismutase activity], in Kidney (PMID 30368989)
- Gentamicins results in decreased superoxide dismutase activity, in Kidney (PMID 28116922, 30368989, 31628940)
- Gentamicins results in decreased superoxide dismutase activity, in Kidney, Heart (PMID 38056816)
- Cholecalciferol inhibits the reaction [Gentamicins results in increased superoxide-generating NADPH oxidase activity], in Kidney (PMID 30458643)
- Gentamicins results in increased superoxide-generating NADPH oxidase activity, in Kidney (PMID 30458643)
- Curcumin inhibits the reaction [Gentamicins results in increased urate biosynthetic process], in Blood, Serum (PMID 38056816)
- Gentamicins results in increased urate biosynthetic process, in Blood, Serum (PMID 38056816)
- Gentamicins results in decreased urate metabolic process, in Plasma (PMID 30682439)
- [Gentamicins results in decreased urate metabolic process] which results in increased abundance of Urea, in Plasma (PMID 30682439)
- Cholecalciferol inhibits the reaction [[Gentamicins affects urea metabolic process] which results in increased abundance of Urea], in Serum (PMID 30458643)
- Gentamicins affects urea metabolic process, in Serum (PMID 30458643)
- [Gentamicins affects urea metabolic process] which results in increased abundance of Urea, in Serum (PMID 30458643)
- Cholecalciferol inhibits the reaction [Gentamicins results in increased vacuole organization], in Kidney Tubules, Proximal, Vacuoles (PMID 30458643)
- Cholecalciferol inhibits the reaction [Gentamicins results in increased vacuole organization], in Kidney Tubules, Distal, Vacuoles (PMID 30458643)
- Gentamicins results in increased vacuole organization, in Kidney Tubules, Proximal, Vacuoles (PMID 30458643)
